Reaction: a fatty acid + a 3-hydroxyacyl derivative of bacterial toxin = a 3-(acyloxy)acyl derivative of bacterial toxin + H2O
Not balanced or not checked.
Compounds:
- a fatty acid (MNXM1371144; chebi:28868), CO2*, charge -1, SMILES [*]C(=O)[O-]
- a 3-hydroxyacyl derivative of bacterial toxin (MNXM742384; chebi:140675), C3H4O2*2, charge 0, SMILES [*]C(=O)CC([*])O
- a 3-(acyloxy)acyl derivative of bacterial toxin (MNXM742055; chebi:136853), C4H3O3*3, charge 0, SMILES [*]C(=O)CC([*])OC([*])=O
- H2O (WATER; mnx:WATER), H2O, charge 0, SMILES [H]O[H]

The same reaction in each source database:
- Rhea: a 3-(acyloxy)acyl derivative of bacterial toxin + H2O = a 3-hydroxyacyl derivative of bacterial toxin + a fatty acid + H(+)

Names: acyloxyacyl hydrolase
EC numbers: 3.1.1.77 (acyloxyacyl hydrolase)
Source identifiers: Rhea 12032
MetaNetX MNXR165505
